MNXR191162: reaction in the MetaNetX namespace

Reaction: a phosphatidylglycerol + phosphate = a phosphatidylglycerol phosphate + H2O
Mass and charge balanced.
Compounds:
- a phosphatidylglycerol (MNXM1107654; chebi:60523), C8H12O10P*2, charge -1, SMILES [*]C(=O)OCC(COP(=O)([O-])OCC(O)CO)OC([*])=O
- phosphate (MNXM9; chebi:43474), HO4P, charge -2, SMILES [H]OP(=O)([O-])[O-]
- a phosphatidylglycerol phosphate (MNXM1107737; chebi:60522), C8H11O13P2*2, charge -3, SMILES [*]C(=O)OCC(COP(=O)([O-])OCC(O)COP(=O)([O-])[O-])OC([*])=O
- H2O (WATER; mnx:WATER), H2O, charge 0, SMILES [H]O[H]

The same reaction in each source database:
- Rhea 16725: a phosphatidylglycerol phosphate + H2O = a phosphatidylglycerol + phosphate
